# Celsr2
Organism: Mus musculus
Protein name: Cadherin EGF LAG seven-pass G-type receptor 2

Ligands in cell-cell communication lists:
- Tnf (Tumor necrosis factor): listed by LIANA mouse consensus, NicheNet v1; predicted
- Celsr2 (Cadherin EGF LAG seven-pass G-type receptor 2): listed by ConnectomeDB2025; PMID 17618280